Exchange in Escherichia coli SMS-3-5
Subsystem of iEcSMS35_1347, a genome-scale metabolic model of Escherichia coli SMS-3-5. It holds 4 reactions and 5 genes.

reaction | equation | compartment | EC | gene rule | PMID
O-acetyl-L-serine sulfhydrylase | O-Acetyl-L-serine + Thiosulfate -> Acetate + S-Sulfo-L-cysteine | cytosol | 2.5.1.47 | cysM | -
Glutathione peridoxase | 2 Reduced glutathione + Hydrogen peroxide -> Oxidized glutathione + 2 H2O | cytosol | 1.11.1.9 | btuE | -
Agmatine/putrescine antiporter (periplasm) | Agmatine [periplasm] + Putrescine [cytosol] <-> Agmatine [cytosol] + Putrescine [periplasm] | several | - | pheP | -
Diguanylate cyclase | 2 GTP -> Cyclic diguanosine monophosphate + 2 Diphosphate | cytosol | - | lsrD or lsrC | -